MNXR202416: reaction in the MetaNetX namespace

Reaction: S-adenosyl-L-homocysteine + 2 H(+) + vobasine = S-adenosyl-L-methionine + perivine
Mass and charge balanced.
Compounds:
- S-adenosyl-L-homocysteine (MNXM1102167; chebi:57856), C14H20N6O5S, charge 0, SMILES NC1=NC=NC2=C1N=CN2[C@@H]1O[C@H](CSCC[C@H]([NH3+])C(=O)[O-])[C@@H](O)[C@H]1O
- H(+) (MNXM1; mnx:PROTON), H, charge 1, SMILES [H+]
- vobasine (MNXM741097; chebi:10015), C21H24N2O3, charge 0, SMILES C/C=C1/CN(C)[C@H]2CC3=C(NC4=C3C=CC=C4)C(=O)C[C@@H]1[C@@H]2C(=O)OC
- S-adenosyl-L-methionine (MNXM1363767; chebi:59789), C15H23N6O5S, charge 1, SMILES C[S+](CC[C@H]([NH3+])C(=O)[O-])C[C@H]1O[C@@H](N2C=NC3=C2N=CN=C3N)[C@H](O)[C@@H]1O
- perivine (MNXM746614; chebi:194556), C20H23N2O3, charge 1, SMILES C/C=C1/C[NH2+][C@H]2CC3=C(NC4=C3C=CC=C4)C(=O)C[C@@H]1[C@@H]2C(=O)OC

The same reaction in each source database:
- Rhea 76147: perivine + S-adenosyl-L-methionine = vobasine + S-adenosyl-L-homocysteine + 2 H(+)
